Pathway figure: How the Venom from the Ectoparasitoid Wasp Nasonia vitripennis Exhibits Anti-Inflammatory Properties on Mammalian Cell Lines
Paper: How the Venom from the Ectoparasitoid Wasp Nasonia vitripennis Exhibits Anti-Inflammatory Properties on Mammalian Cell Lines. Ellen L. Danneels, et al. PLoS One. 2014;9(5):e96825. PMC4018385, F9

Caption: TNF stimulation leads to activation of the canonical NF-κB signal transduction pathway marked by IκBα degradation and translocation of the p65-p50 dimer to the nucleus. Subsequent NF-κB DNA binding enables transcription of different genes, among which the cytokine IL-6. Venom treatment leads to the inhibition of TNF induced IL-6 gene expression. In addition, TNF activates the MAPKs,JNK, ERK1/2 and p38, and pretreatment with venom results in prolonged JNK activation. The negative NF-κB regulators A20 and IκBα are indicated and both were suppressed by the venom. Glucocorticoid binding to the cytosolic Glucocorticoid Receptor (GR) results in the dissociation of chaperoning proteins, followed by GR translocation to the nucleus, where it can interfere with the activity of NF-κB. Activated GR can also directly bind to the DNA, stimulating transcription of FKBP5, MKP1 and GILZ target genes. Only the two latter genes are transcriptionally induced by the venom. The red arrows mark the various levels at which venom of N. vitripennis interferes with the represented cellular signaling pathways.
